# hsa-miR-6769b-5p

Organism: Homo sapiens
Source: miRTarBase
Content: experimentally tested microRNA to target interactions; genes are those of the organism named

Weak evidence from HITS-CLIP, PMID 19536157 (4):
FEM1A, PNMA8B, SCRT1, SOWAHA

Weak evidence from HITS-CLIP, PMID 23313552 (13):
- ZNF708 (zinc finger protein 708)
- MED28 (mediator complex subunit 28)
- ATXN2 (ataxin 2)
- LLGL1 (LLGL scribble cell polarity complex component 1)
- FBXO45 (F-box protein 45)
- C11orf58 (chromosome 11 open reading frame 58)
- ZNF641 (zinc finger protein 641)
- RETREG2 (reticulophagy regulator family member 2)
- KIAA1328 (KIAA1328)
- LRTOMT (leucine rich transmembrane and O-methyltransferase domain containing)
- METTL21A (methyltransferase 21A, HSPA lysine)
- INMT (indolethylamine N-methyltransferase)
- ANP32B (acidic nuclear phosphoprotein 32 family member B)

Weak evidence from HITS-CLIP, PMID 23824327 (22):
- ABI2 (abl interactor 2)
- AFG2A (AAA ATPase AFG2A)
- ARMH3 (armadillo like helical domain containing 3)
- CELSR3 (cadherin EGF LAG seven-pass G-type receptor 3)
- CERT1 (ceramide transporter 1)
- ENTPD5 (ectonucleoside triphosphate diphosphohydrolase 5)
- FOSL2 (FOS like 2, AP-1 transcription factor subunit)
- HAUS5 (HAUS augmin like complex subunit 5)
- HUS1 (HUS1 checkpoint clamp component)
- MAN1C1 (mannosidase alpha class 1C member 1)
- MIOX (myo-inositol oxygenase)
- MRPS16 (mitochondrial ribosomal protein S16)
- OSBPL10 (oxysterol binding protein like 10)
- PMPCA (peptidase, mitochondrial processing subunit alpha)
- RRP36 (ribosomal RNA processing 36)
- SACK1F (scaffolding CK1 anchoring protein F)
- SLC38A7 (solute carrier family 38 member 7)
- SP110 (SP110 nuclear body protein)
- TMEM239 (transmembrane protein 239)
- TNFAIP8 (TNF alpha induced protein 8)
- TRAPPC2 (trafficking protein particle complex subunit 2)
- YIPF4 (Yip1 domain family member 4)

Weak evidence from HITS-CLIP, PMID 24906430 (2):
TRIOBP UBLCP1

Weak evidence from HITS-CLIP, PMID 27418678 (1):
- GLI2 (GLI family zinc finger 2)

Weak evidence from PAR-CLIP, PMID 20371350 (3):
DCAF7, GDI1, GPR173

Weak evidence from PAR-CLIP, PMID 21572407 (4):
ADM, H2BC21, ULK1, TNRC18P2

Weak evidence from PAR-CLIP, PMID 22012620 (2):
ESRRB, GPR82

Weak evidence from PAR-CLIP, PMID 23446348 (13):
- NFIB (nuclear factor I B)
- H1-4 (H1.4 linker histone, cluster member)
- SGPL1 (sphingosine-1-phosphate lyase 1)
- ORAI2 (ORAI calcium release-activated calcium modulator 2)
- VEGFA (vascular endothelial growth factor A)
- ZBTB47 (zinc finger and BTB domain containing 47)
- METTL14 (methyltransferase 14, N6-adenosine-methyltransferase non-catalytic subunit)
- VPS8 (VPS8 subunit of CORVET complex)
- H3-4 (H3.4 histone, cluster member)
- SETBP1 (SET binding protein 1)
- H2AC8 (H2A clustered histone 8)
- TMED4 (transmembrane p24 trafficking protein 4)
- SLIT1 (slit guidance ligand 1)

Weak evidence from PAR-CLIP, PMID 23592263 (44):
- SAA1 (serum amyloid A1)
- FTSJ3 (FtsJ RNA 2'-O-methyltransferase 3)
- RICTOR (RPTOR independent companion of MTOR complex 2)
- NFIX (nuclear factor I X)
- HAPSTR1 (HUWE1 associated protein modifying stress responses)
- UBE2Q1 (ubiquitin conjugating enzyme E2 Q1)
- YWHAZ (tyrosine 3-monooxygenase/tryptophan 5-monooxygenase activation protein zeta)
- BRPF1 (bromodomain and PHD finger containing 1)
- NLRP6 (NLR family pyrin domain containing 6)
- CYP11A1 (cytochrome P450 family 11 subfamily A member 1)
- FOXRED2 (FAD dependent oxidoreductase domain containing 2)
- BCL7A (BAF chromatin remodeling complex subunit BCL7A)
- MEX3A (mex-3 RNA binding family member A)
- PPP6R1 (protein phosphatase 6 regulatory subunit 1)
- APH1A (aph-1A gamma-secretase subunit)
- SPART (spartin)
- PHYKPL (5-phosphohydroxy-L-lysine phospho-lyase)
- ZER1 (zyg-11 related cell cycle regulator)
- DIRAS1 (DIRAS family GTPase 1)
- ASB16 (ankyrin repeat and SOCS box containing 16)
- MEF2D (myocyte enhancer factor 2D)
- XRCC3 (X-ray repair cross complementing 3)
- PLEKHA3 (pleckstrin homology domain containing A3)
- TAOK1 (TAO kinase 1)
- DNLZ (DNL-type zinc finger)
- SF3B3 (splicing factor 3b subunit 3)
- IRX2-DT (IRX2 divergent transcript)
- ZNF8 (zinc finger protein 8)
- CYP4A11 (cytochrome P450 family 4 subfamily A member 11)
- AGO2 (argonaute RISC catalytic component 2)
- PITPNM3 (PITPNM family member 3)
- SIX5 (SIX homeobox 5)
- CYP4A22 (cytochrome P450 family 4 subfamily A member 22)
- TRAF6 (TNF receptor associated factor 6)
- ZNF561 (zinc finger protein 561)
- SH3PXD2A (SH3 and PX domains 2A)
- MFRP (membrane frizzled-related protein)
- MRPL12 (mitochondrial ribosomal protein L12)
- ARIH2 (ariadne RBR E3 ubiquitin protein ligase 2)
- ZNF28 (zinc finger protein 28)
- BBC3 (BCL2 binding component 3)
- ABCC6 (ATP binding cassette subfamily C member 6)
- EFNA1 (ephrin A1)
- TIMCC (TIM double twin CX3C motif chaperone)

Weak evidence from PAR-CLIP, PMID 24398324 (5):
- RFWD3 (ring finger and WD repeat domain 3)
- CREB3L2 (cAMP responsive element binding protein 3 like 2)
- HOXC6 (homeobox C6)
- GIGYF1 (GRB10 interacting GYF protein 1)
- ZBTB22 (zinc finger and BTB domain containing 22)

Weak evidence from PAR-CLIP, PMID 26701625 (45):
ACACA, AP2M1, CASKIN2, CD276, CHERP, CSK, DAB2IP, DIAPH1, FGF19, FZR1, G6PD, GET3, GINS3, HOXA7, KLF13, KMT2A, LINC03040, MAP2K3, MDFI, MIDN, MPP2, NACC1, NUCB1, NUDT3, NUP62,
PABPN1, PEA15, POLR2E, PTPN9, RBCK1, RHOA, RNF185, RNF40, RPL41, SCAMP4, SECISBP2L, SETD1B, SPRY4, TCF3, TMEM54, TULP3, UNC5B, ZBTB46, ZNF251, ZNF764

Weak evidence from PAR-CLIP, PMID 27292025 (10):
- ACOX1 (acyl-CoA oxidase 1)
- ATL2 (atlastin GTPase 2)
- CEP97 (centrosomal protein 97)
- CLASP1 (cytoplasmic linker associated protein 1)
- CLPB (ClpB family mitochondrial disaggregase)
- MDK (midkine)
- PLEKHG3 (pleckstrin homology and RhoGEF domain containing G3)
- PTGES3L (prostaglandin E synthase 3 like)
- RAB5B (RAB5B, member RAS oncogene family)
- RPL14 (ribosomal protein L14)
